ATG4 (SGD:S000005167)
Organism: Saccharomyces cerevisiae S288C
Type: Gene Ontology causal activity model

Annotated activities:
- ATG4 has cysteine-type endopeptidase activity; input ATG8 [PMID 11038174]
- ATG4 acts in cytoplasm to vacuole targeting by the Cvt pathway [PMID 11149920]
- ATG4 acts in protein delipidation [PMID 17632063]
- ATG4 acts in autophagy of mitochondrion [PMID 19793921]
- ATG4 acts in piecemeal microautophagy of the nucleus [PMID 18701704]
- ATG4 acts in nucleophagy [PMID 22768199]
- ATG4 acts in C-terminal protein lipidation [PMID 11038174]
- ATG4 has protein-phosphatidylethanolamide deconjugating activity [PMID 11038174]